Pathway: geranyl diphosphate biosynthesis
Organism: Helianthus annuus (Common sunflower)

Class: Isoprenoid biosynthesis

Sub-pathway: geranyl diphosphate from dimethylallyl diphosphate and isopentenyl diphosphate
Step 1 of 1: Farnesyl pyrophosphate synthase, gene FPS1, UniProt O64905, EC 2.5.1.10, 2.5.1.1
  isopentenyl diphosphate + dimethylallyl diphosphate = (2E)-geranyl diphosphate + diphosphate [RHEA:22408]
  isopentenyl diphosphate + (2E)-geranyl diphosphate = (2E,6E)-farnesyl diphosphate + diphosphate [RHEA:19361]
  Cofactors: Mg(2+)
  Location: Cytoplasm
  Function: Catalyzes the sequential condensation of isopentenyl pyrophosphate with the allylic pyrophosphates, dimethylallyl pyrophosphate, and then with the resultant geranylpyrophosphate to the ultimate product farnesyl pyrophosphate.
